GNB5
Organism: Homo sapiens
Identifier: O14775
Protein name: Guanine nucleotide-binding protein subunit beta-5

Regulation collected from pathway and interaction resources:
- GNAI1 (Guanine nucleotide-binding protein G(i) subunit alpha-1) acts on GNB5 [KEGG, TCRcuration; PMID 10508237, 12495636, 23109003]
- GNAI2 (Guanine nucleotide-binding protein G(i) subunit alpha-2) acts on GNB5 [TCRcuration; PMID 10508237, 12495636, 23109003]
- GNAI3 (Guanine nucleotide-binding protein G(i) subunit alpha-3) acts on GNB5 [TCRcuration; PMID 10508237, 12495636, 23109003]
- DRD2 (Dopamine receptor D2) activates GNB5 [KEGG, SIGNOR; PMID 21303898]
- DRD3 (Dopamine receptor D3) activates GNB5 [KEGG, SIGNOR; PMID 21303898]
- DRD4 (Dopamine receptor D4) activates GNB5 [SIGNOR; PMID 21303898]
- GABBR1+GABBR2 complex activates GNB5 [SIGNOR; PMID 30541966]
- Signalling regulators without a cited paper, each activates GNB5: ACKR3, ADCYAP1R1, ADORA2A, ADRA1A, ADRA1D, ADRA2A, ADRB1, AGTR1, AGTR2, ATRIP, AVPR1A, AVPR2, CALCR, CCKAR, CCKBR, CD44, CHRM2, CHRM4, CNR1, CRHR1, DRD1, DUSP2, FSHR, GABBR1, GCGR, GCNT2, GHRHR, GHSR, GIPR, GLP1R, GNRHR, GPER1, GRIA2, GRIK3, GRM2, GRM4, GRM7, HCRTR1, HRH3, HTR1A, HTR5A, HTR7, LHCGR, MC1R, MCHR1, MT2A, MTNR1A, MTNR1B, NPR3, OGFR, OPN4, OPRD1, OPRM1, OXR1, OXTR, P2RY13, POU4F1, PRKCA, PRLHR, PSMG1, PTH1R, RAMP2, RASD1, SLC31A1, SLC33A1, SSTR1, TP53INP2, TRHR, TSHR, VIPR1, ZNF32 [KEGG]; PRKACA [KEGG, Wang]
- Signalling regulators without a cited paper, each inhibits GNB5: TBXA2R [Wang]
- AR (Androgen receptor) regulates transcription of GNB5 [HTRIdb; PMID 20610535]
- Binding partners, no direction known: EIF3J [HPRD, SPIKE; PMID 16169070]; GNG13 [HINT, HPRD, Lit-BM-17; PMID 11675383, 12606627]; GNG2 [HINT, HPRD, Lit-BM-17, Wang; PMID 12606627, 16301321, 33961781, 8636150, 10339615, 19376773]; GNG3 [HINT, HPRD, Lit-BM-17; PMID 12606627, 8636150]; GNG5 [HINT, HPRD; PMID 33961781, 8636150]; GNG7 [HPRD, Lit-BM-17, SPIKE; PMID 8636150, 25241761, 16189514]; MCM2 [HPRD, SPIKE; PMID 16169070]; MVD [HPRD, SPIKE; PMID 16169070]; NR6A1 [HPRD, SPIKE; PMID 16169070]; OLFM2 [HPRD, SPIKE; PMID 16169070]; PFDN5 [HINT, Lit-BM-17; PMID 33961781, 25036637, 26186194]; PSD [HPRD, SPIKE; PMID 16169070]; RGS11 [HINT, HPRD, Lit-BM-17; PMID 12606627, 9789084, 10339615, 9315921]; RGS6 [HINT, HPRD; PMID 10521509, 33961781, 10339615]; RGS7 [BioGRID, HINT, HPRD; PMID 19182865, 10051672, 10521509, 33961781, 34815401, 9789084]; RGS9 [HPRD, SPIKE, Wang; PMID 12119397, 10051575]

Intercellular roles and location: intracellular, receptor
SIGNOR pathways: Dopaminergic Synapse; GABAergic synapse ; Oxytocin signaling
NetPath pathways: Corticotropin-releasing hormone (CRH)
SignaLink pathways: T-cell receptor